BAAT: innate immunity interactions
Curated in InnateDB. Organism: Homo sapiens.

BAAT interacts with GOLGA8DP (physical association). two hybrid, PMID 25416956
BAAT interacts with GOLGA8EP (physical association). two hybrid, PMID 25416956
BAAT interacts with GOLGA8F (physical association). two hybrid, PMID 25416956